Type: protein
Organism: Homo sapiens

Targets:
- [this protein] up-regulates Neutrophil_activation (phenotype) (indirect). PMID 35022267
- [this protein] up-regulates the activity of CXCR2 by binding. PMID 38309677

Regulator: CXCL2
Identifier: P19875
Protein name: C-X-C motif chemokine 2